CHST12, carbohydrate (chondroitin 4) sulfotransferase 12 (Macaca mulatta)

Lipid-related gene in the LIPID MAPS Proteome Database (LMP013921). Gene ID 713591.

Alternate names: carbohydrate (chondroitin 4) sulfotransferase 12;
Map Location: chromosome:3